Predicted human protein complexes, hu.MAP 2.0, confidence level 4 of 5 (1 is the highest)

Complex 06178: FBXL3, TEKT4, CRY1, CRY2
Complex 06180: IRF2BP2, NHERF1, UBQLN1, ZMYM3, ZMYM4
Complex 06182: SLC25A10, MRPL54, MRPL9, THAP9
Complex 06183: MTMR7, MTMR6, MTMR9, MTMR8
Complex 06184: SCGB2A2, HLA-E, ECEL1, HLA-H
Complex 06188: NECTIN3, NECTIN1, NPTX1, ASB6, MAK
Complex 06193: SPART, POLK
Complex 06194: FBXL20, YPEL3, FBXL2, YPEL1
Complex 06197: TRIM37, ZNF816, ZNF813
Complex 06198: ERC1, TSHB
Complex 06202: APOBEC3B, HNRNPCL1, IGF2BP2, ELAVL2, ELAVL3
Complex 06205: CCL14, DNLZ
Complex 06206: CLIC1, UBXN1, MID2, LZIC
Complex 06207: HARS2, CABP1
Complex 06208: CHMP2B, CHMP2A, VTA1
Complex 06209: TINAGL1, HSPG2
Complex 06213: ALDOB, GLUD1
Complex 06215: CCDC122, CCDC172
Complex 06221: ZSCAN32, SCAND1, ZNF24
Complex 06224: UGT3A1, PCLAF, PCNA, FEN1
Complex 06226: CDCP1, VWA1
Complex 06231: TMPRSS11B, ZDHHC6, ADAM33, HMOX1
Complex 06236: ACRBP, ATL2
Complex 06241: ILVBL, GBA2
Complex 06244: CUL9, TP53, CUL7
Complex 06248: INTS3, NABP1, NABP2, INIP
Complex 06249: C5AR2, PTPN1
Complex 06252: MARCHF9, PFDN4, ERCC8
Complex 06254: REEP2, REEP1
Complex 06258: C19orf25, ZWILCH, STX18, KNTC1, SCFD2, BNIP1, RINT1, ZW10, NBAS, USE1
Complex 06263: ALDH1B1, ALDH1A2, ALDH6A1, SHMT2, PHGDH, ALDH2, PRCP, PEPD, OAT, GAA, ME2, ME1, IGHG4
Complex 06266: POLR2J2, POLR2G, MCFD2, MYZAP, MED26
Complex 06271: TERF2IP, TERF2, TERF1, TINF2, POT1, ACD
Complex 06272: GPATCH2L, CSNK2A2, CDK11B, HAGHL, ARK2N
Complex 06273: TRIM26, PYHIN1
Complex 06275: MAGEE1, CRAMP1, EID2B, EID2, MCC
Complex 06279: PODXL2, FGFR4, FCGRT, CD1B, PRTG, B2M
Complex 06281: HERC5, SRP68, SRP72, BMS1
Complex 06282: TAX1BP1, CEP76, FHL5
Complex 06291: H3-3A;H3-3B, DUSP14, HEPHL1, LACC1, SGO2, PLP2